methylsalicylate O-beta-D-xylopyranosyl-(1->6)-O-beta-D-glucopyranoside (cpd32086) in ModelSEED biochemistry

formula C19H26O12, charge 0, mass 446.407; SMILES COC(=O)c1ccccc1O[C@@H]1O[C@H](CO[C@@H]2OC[C@@H](O)[C@H](O)[C@H]2O)[C@@H](O)[C@H](O)[C@H]1O; InChIKey VHUNCYDAXJGCLO-AHMNSWSSSA-N

Synonyms: methylsalicylate beta-primeveroside; methylsalicylate-GX

MetaCyc CPD-19215

Formed in:
- UDP-xylose + methylsalicylate-2-O-beta-D-glucoside <=> UDP + H+ + methylsalicylate O-beta-D-xylopyranosyl-(1->6)-O-beta-D-glucopyranoside (rxn57581)
Consumed in:
- UDP-glucose + methylsalicylate O-beta-D-xylopyranosyl-(1->6)-O-beta-D-glucopyranoside <=> UDP + H+ + methylsalicyl-6-O-beta-D-xylopyranosyl-1,2-beta-D-diglucopyranoside (rxn60201)